Reaction: POLY-GLUCOSYLATED-GLYCOGENINS = a glycogen
Not balanced or not checked.

The same reaction in each source database:
- ModelSEED: POLY-GLUCOSYLATED-GLYCOGENINS = Glycogens

Names: 1,4-alpha-glucan branching enzyme; Amylo-(1,4 to 1,6)transglucosidase; Amylo-(1,4-1,6)-transglycosylase; Branching enzyme; Glycogen branching enzyme; RXN-7669.c
EC numbers: 2.4.1.18 (1,4-alpha-glucan branching enzyme)
Source identifiers: ModelSEED rxn24365
MetaNetX MNXR176981
